Organism: Arabidopsis thaliana

Ligands in cell-cell communication lists:
1. ALE1: listed by PlantPhoneDB; from STRING
2. CLE40 (CLAVATA3/ESR (CLE)-related protein 40): listed by PlantPhoneDB; from STRING; from literature
3. CLV3 (Protein CLAVATA 3): listed by PlantPhoneDB; from STRING

Receptor: CR4